MEF2A (myocyte enhancer factor 2A)
Homo sapiens, OmniPath curated transcription factor targets

Targets, with the resources that list them (432):
- LTB4R2: ENCODE-distal
- PLCG2: DoRothEA, ENCODE-distal, ReMap
- KRT6B: ENCODE-distal
- MEF2A: CollecTRI, DoRothEA, ENCODE-proximal, ExTRI, HOCOMOCO, JASPAR, TRRUST; PMID 10933397, 11114197, 12061776, 12574153, 14550531, 16419034, 17646162, 18073218 and 5 more
- IL23R: ENCODE-distal
- DARS1 (aspartyl-tRNA synthetase 1): ENCODE-distal
- ST14: ENCODE-distal
- ZNF365: DoRothEA, ENCODE-distal, ReMap
- MYO1B: ENCODE-distal
- DDX17: ENCODE-distal
- WDR74: ENCODE-proximal
- GJB5: ENCODE-distal
- LYPD5: ENCODE-distal
- C12orf57: ENCODE-proximal
- KLF6: DoRothEA, ENCODE-proximal, HOCOMOCO, JASPAR, ReMap
- CEACAM6: ENCODE-distal
- CCNL1: ENCODE-proximal
- OR10K2 (olfactory receptor family 10 subfamily K member 2): ENCODE-distal
- FGD2: ENCODE-distal
- PCM1: ENCODE-proximal
- CD19: ENCODE-distal
- HOXC5: ENCODE-distal
- ICOS (inducible T cell costimulator): ENCODE-distal
- BHLHE40: DoRothEA, ENCODE-proximal, ReMap
- FRMD6: ENCODE-distal
- CELF2: ENCODE-distal
- TLR1: ENCODE-distal
- ACTB: DoRothEA, ENCODE-proximal, ReMap
- SPIB: ENCODE-distal
- SORL1: DoRothEA, ENCODE-distal, ReMap
- HLA-DRA: ENCODE-distal
- NPNT: ENCODE-distal
- RDX: ENCODE-distal
- CA2: ENCODE-distal
- PPP1R13B: ENCODE-distal
- PGK1: ENCODE-distal
- ALDOA: CollecTRI, DoRothEA, ExTRI, GEREDB, ORegAnno, PAZAR; PMID 8413246, 8417365
- P2RY10: ENCODE-distal
- TSPOAP1: ENCODE-proximal
- MAD1L1: ENCODE-distal
- EGR2: DoRothEA, ENCODE-distal, ReMap
- IRX4: ENCODE-distal
- TMSB4X: DoRothEA, ENCODE-proximal, ReMap
- CXCR1: ENCODE-distal
- ARHGAP27: ENCODE-distal
- CYB561A3: ENCODE-distal
- BLK: DoRothEA, ENCODE-proximal, JASPAR, ReMap
- HLA-DMB: ENCODE-distal, ENCODE-proximal
- SLC2A4: CollecTRI, DoRothEA, DoRothEA-A, ExTRI, GEREDB, HOCOMOCO, HTRI, HTRIdb, JASPAR, NTNU.Curated, PAZAR, SIGNOR, TFactS, TRRUST; PMID 11718554, 12097321, 12641495, 14630949, 15111488, 15294043, 15364617, 16105857 and 14 more
- DUOXA1: ENCODE-distal
- CNFN: ENCODE-distal
- GPR65: ENCODE-distal
- IQCE: ENCODE-distal
- IL1RN: CollecTRI, CytReg, ENCODE-distal; PMID 21454555
- ANO1: ENCODE-distal
- HCST: ENCODE-distal
- BCLAF1: ENCODE-distal
- PRNP: ENCODE-distal
- ITGAL: ENCODE-distal
- KLK5: ENCODE-distal
- CD59: ENCODE-distal
- CAPS: ENCODE-distal
- PROM2: ENCODE-distal
- AGR2: ENCODE-distal
- ARHGAP32: ENCODE-distal
- TLR7: ENCODE-distal
- PTPN6: ENCODE-proximal
- MYH10: CollecTRI, SIGNOR; PMID 15728583
- ABCD2 (ATP binding cassette subfamily D member 2): ENCODE-proximal
- MLPH: ENCODE-distal
- SERPINB5: ENCODE-distal
- EPS15L1: ENCODE-distal
- CD22: ENCODE-distal
- KRTDAP (keratinocyte differentiation associated protein): ENCODE-distal
- IL4I1: ENCODE-distal, ENCODE-proximal
- CEACAM5: ENCODE-distal
- ZPBP2: ENCODE-proximal
- IRAG2: DoRothEA, ENCODE-distal, ReMap
- IL21R: DoRothEA, ENCODE-distal, ENCODE-proximal, ReMap
- AFAP1L2: ENCODE-distal
- HLA-DQA2: ENCODE-distal
- GFI1 (growth factor independent 1 transcriptional repressor): ENCODE-distal
- SDR42E1: ENCODE-distal
- POC1B: ENCODE-distal
- RECQL5: ENCODE-distal
- INPP4B: ENCODE-distal
- CCNB1IP1: ENCODE-proximal
- SEMA3C: DoRothEA, ENCODE-distal, ReMap
- POU2F2: ENCODE-distal
- HOXC6: ENCODE-distal
- KRT4: ENCODE-distal
- CHD6: ENCODE-distal
- JUN: CollecTRI, DoRothEA, DoRothEA-A, ENCODE-proximal, ExTRI, GEREDB, GOA, HOCOMOCO, JASPAR, PAZAR, TRRUST; PMID 10330170, 10403485, 12016267, 12054430, 12574153, 1406636, 19389706, 20590529 and 3 more
- CLNK: ENCODE-distal
- SLC13A3: ENCODE-distal
- APPBP2 (amyloid beta precursor protein binding protein 2): ENCODE-distal
- NONO: ENCODE-distal
- RPL7: ENCODE-distal
- GSC: ENCODE-distal
- HCAR2: ENCODE-distal
- NUCLEOLIN: ENCODE-distal
- ARPC5L: ENCODE-proximal
- LAD1: ENCODE-distal
- IL20RB: ENCODE-distal
- KRT19: ENCODE-distal
- CRTAM: ENCODE-distal
- GPR183: ENCODE-distal
- SP140: DoRothEA, ENCODE-distal, ReMap
- FERMT1: ENCODE-distal
- EPGN: ENCODE-distal
- CWH43: ENCODE-distal
- STX5: ENCODE-proximal
- XG: ENCODE-distal
- EIF4A2: ENCODE-distal
- GSDMA (gasdermin A): ENCODE-distal
- IL1B: ENCODE-distal
- NAPSA: ENCODE-distal
- C19orf33: ENCODE-distal
- GNGT2: ENCODE-distal
- ADTRP: ENCODE-distal
- APOBEC3H: ENCODE-distal
- MSX2: ENCODE-distal
- CRYZL1: ENCODE-distal
- APLP2: ENCODE-distal
- BCAS1: ENCODE-distal
- AFTPH: ENCODE-distal
- PERP: ENCODE-distal
- PALLD: ARACNe-GTEx, DoRothEA, ENCODE-distal, ReMap
- YARS1: ENCODE-proximal
- MMP10: CollecTRI, DoRothEA, ENCODE-distal, ExTRI, TRRUST; PMID 16873063, 18463162, 19935709
- TRIM69: ENCODE-distal
- KRT16: ENCODE-distal
- GPR15LG: ENCODE-distal
- BTLA: DoRothEA, ENCODE-distal, ReMap
- THBS2: ENCODE-distal
- CSF2: ENCODE-distal
- DSG1: ENCODE-distal
- CIITA: DoRothEA, ENCODE-distal, ENCODE-proximal, ReMap
- RSPH1: ENCODE-distal
- COL9A2: ENCODE-distal
- IGFLR1: ENCODE-distal
- RABGAP1L: DoRothEA, ENCODE-proximal, JASPAR, ReMap
- P2RY2: ENCODE-distal
- NRF1: CollecTRI, DoRothEA, TRRUST; PMID 18222924
- DSC1: ENCODE-distal
- TNNI1: ORegAnno; PMID 8144655
- POLDIP3: ENCODE-proximal
- SEMA3E: ENCODE-distal
- LY9: ENCODE-proximal
- CXCR3: ENCODE-distal
- KLK9 (kallikrein related peptidase 9): ENCODE-distal
- SLC2A5: ENCODE-distal, ENCODE-proximal
- SBSN: ENCODE-distal
- LDHA: ENCODE-distal
- SERPINB2 (serpin family B member 2): ENCODE-distal
- NEK6: DoRothEA, ENCODE-distal, ENCODE-proximal, HOCOMOCO, JASPAR, ReMap
- KRT14: ENCODE-distal
- SMAGP: ENCODE-distal
- CEACAM21: ENCODE-distal
- ITGB7: ENCODE-distal
- TP53AIP1: ENCODE-distal
- ZFP36L1: DoRothEA, ENCODE-proximal, ReMap
- ITGAX: ENCODE-distal
- TACSTD2: ENCODE-distal
- MGLL: DoRothEA, ENCODE-distal, ReMap
- ALS2CL: ENCODE-distal
- TLR10: ENCODE-distal
- WWOX: ENCODE-distal
- KLK11: ENCODE-distal
- TMEM154: ENCODE-distal
- SULT2A1: ENCODE-distal
- SEMA7A: ENCODE-distal
- G0S2: ENCODE-distal
- CFLAR: ENCODE-proximal
- OPTN: ENCODE-distal
- CTSV: ENCODE-distal
- MAPK14: CollecTRI, DoRothEA, ExTRI, TRRUST; PMID 15111488, 18073218, 23137781
- CAPG: ENCODE-distal
- CPNE5: ENCODE-distal
- LSR: ENCODE-distal
- LITAF: ENCODE-distal
- RUBCNL (rubicon like autophagy enhancer): DoRothEA, ENCODE-distal, ReMap
- HVCN1: ENCODE-distal
- DBH (dopamine beta-hydroxylase): CollecTRI, DoRothEA, HTRI, HTRIdb; PMID 20009769
- IKZF3: DoRothEA, ENCODE-distal, ENCODE-proximal, ReMap
- RPS6KB1: ENCODE-distal
- AREG: ENCODE-distal
- FBXW7: ENCODE-distal
- DENND4A (DENN domain containing 4A): ENCODE-proximal
- YAP1: ENCODE-distal
- GRHL3: ENCODE-distal
- GRAP2: ENCODE-distal
- NIBAN3: ENCODE-distal
- KRT15 (keratin 15): ENCODE-distal
- SERINC2: ENCODE-distal
- CAPN8: ENCODE-distal
- JUP: ENCODE-distal
- TGM1 (transglutaminase 1): ENCODE-distal
- ICAM3 (intercellular adhesion molecule 3): ENCODE-distal
- CDKL1: ENCODE-distal
- BCAS4: ENCODE-distal
- CALML5: ENCODE-distal
- RFTN1: DoRothEA, ENCODE-proximal, ReMap
- SERPINB7: ENCODE-distal
- IL2RG: ENCODE-distal
- MYH2: CollecTRI, SIGNOR; PMID 15728583
- IL36G: ENCODE-distal
- TMEM150C: ENCODE-distal
- MAP3K5: DoRothEA, ENCODE-distal, ReMap
- LGALS7B: ENCODE-distal
- CLCA2: ENCODE-distal
- FMN1: DoRothEA, ENCODE-distal, ReMap
- LAMB3: ENCODE-distal
- HLA-DRB1: ENCODE-distal
- GJB3: ENCODE-distal
- CRYBG1 (crystallin beta-gamma domain containing 1): DoRothEA, ENCODE-distal, ReMap
- VGLL1: ENCODE-distal
- CD79A: ENCODE-distal
- MYF6: CollecTRI, ExTRI, SIGNOR, TFactS; PMID 7739551, 7852366, 9056635
- DSC2: ENCODE-distal
- PLA2G10: ENCODE-distal
- BCL2A1: ENCODE-distal
- ANXA3: ENCODE-distal
- KLK8: ENCODE-distal
- CACNG4 (calcium voltage-gated channel auxiliary subunit gamma 4): ENCODE-distal
- CAP1: ENCODE-distal
- CASP14: ENCODE-distal
- RUNX3: ENCODE-distal
- KRT18: ENCODE-distal
- CYTIP: DoRothEA, ENCODE-distal, ReMap
- LCP1: ENCODE-distal
- CD44: CollecTRI, ENCODE-distal, ExTRI; PMID 23159930
- AGR3: ENCODE-distal
- DMRT2: ENCODE-distal
- AURKB: ENCODE-distal
- PPARGC1A: CollecTRI, DoRothEA, ExTRI, GEREDB, NTNU.Curated, TRRUST; PMID 12578979, 18222924, 20359506
- TNFRSF17: ENCODE-distal, ENCODE-proximal
- NFKBIZ: ENCODE-proximal
- TNFRSF13B: ENCODE-proximal
- UBC: ENCODE-proximal
- ALOX5AP: ENCODE-distal
- CALML3: ENCODE-distal
- CCL3: ENCODE-proximal
- PTHLH: ENCODE-distal
- PDPN: ENCODE-distal
- SRCAP: ENCODE-distal
- C1orf74: ENCODE-distal
- KRT13: ENCODE-distal
- FUT8: ENCODE-distal
- PGCKA1: ENCODE-distal
- IGFL1: ENCODE-distal
- MAPK7: CollecTRI, DoRothEA, ExTRI, TRRUST; PMID 12574153, 16166637, 18073218
- HEPHL1: ENCODE-distal
- CLEC2D: ENCODE-proximal
- FANCA: ENCODE-distal
- ZBTB32: ENCODE-distal
- TIFA: ENCODE-proximal
- CLLU1: ENCODE-distal
- THBS1: ENCODE-distal
- TRAF1: ENCODE-proximal
- LIPG: ENCODE-distal
- H2BC5: ENCODE-proximal
- FAHD2B: ENCODE-distal
- RMDN2: ENCODE-proximal
- FCRL5: ENCODE-distal
- NCOA3: ARACNe-GTEx, DoRothEA, ENCODE-distal, ReMap
- IL1A (interleukin 1 alpha): ENCODE-distal
- PPM1D: ENCODE-distal
- HDAC9: DoRothEA, ENCODE-proximal, HOCOMOCO, JASPAR, ReMap
- FSD2: ENCODE-proximal
- ERCC1: DoRothEA, ENCODE-distal, HOCOMOCO, ReMap
- RASAL3: ENCODE-distal
- ADGRF4: ENCODE-distal
- KRT6C: ENCODE-distal
- SLC35D4: ENCODE-distal
- ALOX15B: ENCODE-distal
- PTPRC: ENCODE-distal, ENCODE-proximal
- CPAP: ENCODE-proximal
- WDR54: ENCODE-distal
- DSG3: ENCODE-distal
- CCDC59: ENCODE-proximal
- LRPPRC: ENCODE-distal
- GCSAM: ENCODE-distal, ENCODE-proximal
- MRPL24: ENCODE-distal
- SPDEF: ENCODE-distal
- SCEL: ENCODE-distal
- IFI27: ENCODE-distal
- TRPM4: ENCODE-distal
- DUSP22: DoRothEA, ENCODE-proximal, ReMap
- GPR18: ENCODE-distal
- RAPGEF6: DoRothEA, ENCODE-proximal, ReMap
- COX6A1: CollecTRI, DoRothEA, ExTRI, TRRUST; PMID 18222924
- S100PBP: ENCODE-proximal
- MYH1: CollecTRI, SIGNOR; PMID 15728583
- IGFL3: ENCODE-distal
- SH3BP2: ENCODE-proximal
- HLA-DPA1: ENCODE-distal
- CCDC28B: ENCODE-distal
- FUT3: ENCODE-distal
- PTPRK: ENCODE-distal
- FCRLA: ENCODE-proximal
- PYGL: ENCODE-distal
- CAPNS2: ENCODE-distal
- CD70: ENCODE-distal
- MYL2: CollecTRI, ENCODE-distal, ExTRI; PMID 8321243
- SLC16A14: ENCODE-distal
- CSK: DoRothEA, ENCODE-proximal, ReMap
- DENND1C: ENCODE-distal
- HLA-DQB1 (major histocompatibility complex, class II, DQ beta 1): ENCODE-distal
- PLEK: DoRothEA, ENCODE-distal, ReMap
- KRT80: ENCODE-distal
- KRT75: ENCODE-distal
- PKP1: ENCODE-distal
- SDR16C5: ENCODE-distal
- EHF (ETS homologous factor): ENCODE-distal
- METTL25: ENCODE-proximal
- TSPO: ENCODE-distal
- DRAM2: ENCODE-distal
- ITGB4: ENCODE-distal
- SERPINB13: ENCODE-distal
- RCL1: ENCODE-distal
- NKG7: ENCODE-distal
- ARPC1A (actin related protein 2/3 complex subunit 1A): ENCODE-distal
- AMZ1: ENCODE-distal
- TSPAN12: ENCODE-distal
- FXYD3: ENCODE-distal
- UPK1B: ENCODE-distal
- ST6GALNAC2: ENCODE-distal
- CCNK: ENCODE-distal
- STX17: ENCODE-distal
- SERPINB3: ENCODE-distal
- NECTIN4: ENCODE-distal
- SULT2B1: ENCODE-distal
- SLC45A2: ENCODE-distal
- TSPAN14 (tetraspanin 14): ENCODE-distal
- P2RY11: ENCODE-distal
- SPN: ENCODE-distal
- IFIT1: ENCODE-distal
- UBALD2: ENCODE-proximal
- TLR6: ENCODE-distal
- FGR: ENCODE-proximal
- CYP1B1: ENCODE-distal
- KRT31: ENCODE-distal
- HLA-DMA: ENCODE-distal
- GNA15: ENCODE-distal
- OCIAD2 (OCIA domain containing 2): ENCODE-distal
- CHI3L2: ENCODE-distal
- ADGRF1: ENCODE-distal
- LAPTM5: DoRothEA, ENCODE-proximal, ReMap
- MEOX2: CollecTRI, ExTRI, ORegAnno; PMID 7623821
- DMKN: ENCODE-distal
- IL12RB1: ENCODE-distal
- DUOX1: ENCODE-distal
- SERPINB10 (serpin family B member 10): ENCODE-distal
- TNNI3: CollecTRI, DoRothEA, ExTRI, TRRUST; PMID 10652194, 9738004
- APP: ENCODE-distal
- DLK2: ENCODE-distal
- GATA3: ENCODE-distal
- DSC3: ENCODE-distal
- GPR15: ENCODE-proximal
- RAB38: ENCODE-distal
- KLK10 (kallikrein related peptidase 10): ENCODE-distal
- TNS4: ENCODE-distal
- RHOH: DoRothEA, ENCODE-distal, ReMap
- LY86: ENCODE-distal, ENCODE-proximal
- LAMA3: ENCODE-distal
- TDRD1: ENCODE-distal
- MS4A1: ENCODE-distal
- DNAJB2: ENCODE-proximal
- PTP4A2: DoRothEA, ENCODE-proximal, ReMap
- CD37: ENCODE-distal
- CORO1A: ENCODE-distal
- KLK6: ENCODE-distal
- ASCL1 (achaete-scute family bHLH transcription factor 1): ENCODE-distal
- KRT17 (keratin 17): ENCODE-distal
- PSMB9: ENCODE-distal
- PLEKHS1: ENCODE-distal
- DENND2D: ENCODE-distal
- EVL: ENCODE-distal
- FCER2: ENCODE-distal, ENCODE-proximal
- IKZF2 (IKAROS family zinc finger 2): ENCODE-distal
- KLK7: ENCODE-distal
- GPR55: ENCODE-distal
- MYH14: CollecTRI, ENCODE-distal, ExTRI, NTNU.Curated; PMID 12016267
- CA12: ENCODE-distal
- B3GNT5: ENCODE-distal
- SERPINE2: ENCODE-distal
- ZBED5: ENCODE-proximal
- GTF2I (general transcription factor IIi): ENCODE-proximal
- ATP6V0D1: ENCODE-distal
- SOST: CollecTRI, DoRothEA, ExTRI, GEREDB, KEGG, TRRUST; PMID 17696759
- GPR132: ENCODE-distal
- TRAF3: ENCODE-distal
- PRR15L: ENCODE-distal
- HMSD: ENCODE-distal
- LAT: ENCODE-distal
- STARD13: DoRothEA, ENCODE-distal, HOCOMOCO, ReMap
- GCLC: ENCODE-distal
- RHCG: ENCODE-distal
- FCRL2: ENCODE-distal
- SMG9: ENCODE-proximal
- CD74: DoRothEA, ENCODE-proximal, ReMap
- PRMT1: ENCODE-distal
- RBM25: ENCODE-distal
- HLA-DPB1: ENCODE-distal
- TBX21: ENCODE-distal
- SCIMP (SLP adaptor and CSK interacting membrane protein): ENCODE-proximal
- GJB4: ENCODE-distal
- SKAP1: ENCODE-distal
- ST3GAL1: ENCODE-distal
- CLDN1: ENCODE-distal
- THSD4: ENCODE-distal
- ZC3H7A: ENCODE-distal
- LZTFL1: ENCODE-distal
- MAP1LC3B2: ENCODE-proximal
- HLA-DQA1: ENCODE-distal
- ZNF266: CollecTRI, DoRothEA, ExTRI, HTRI, HTRIdb; PMID 21468593
- IRF2: ENCODE-distal
- APBB1IP: ENCODE-distal
- LAMC2: ENCODE-distal
- PPP1R15A: ENCODE-proximal
- ZCCHC7: DoRothEA, ENCODE-distal, ReMap
- HSH2D: ENCODE-distal
- TP63: ENCODE-distal
- OFD1: ENCODE-distal
- IRF6: ENCODE-distal
- NFX1: ENCODE-proximal
- DEGS2: ENCODE-distal
- C16orf54: ENCODE-distal
- KLC3: ENCODE-distal
- MB (myoglobin): CollecTRI, DoRothEA, ExTRI, GEREDB, JASPAR, NTNU.Curated, ORegAnno, PAZAR; PMID 1406677, 16419034, 20675543, 7891680
- UTP3: ENCODE-proximal
